protocadherin gamma subfamily A
KEGG ortholog K16495
Symbol: PCDHGA

Pathways:
- Cadherin signaling (map04519)

Genes in model organisms:
- Homo sapiens (human): PCDHGA12, PCDHGA11, PCDHGA10, PCDHGA9, PCDHGA7, PCDHGA6, PCDHGA5, PCDHGA4, PCDHGA3, PCDHGA2, PCDHGA1, PCDHGA8
- Rattus norvegicus (rat): Pcdhga4, Pcdhga9, Pcdhga11, Pcdhga7, Pcdhga5, Pcdhga8, Pcdhga2, Pcdhga3, Pcdhga10, Pcdhga12, Pcdhga1
